Caption: Full pathway results and possible mechanism for discordant variant rs370014171 with gene annotation PDPR. rs370014171 (PDPR): The discordant variant rs370014171 had gene annotation PDPR, which encodes the regulatory unit of the protein pyruvate dehydrogenase phosphatase that is responsible for the activation of the pyruvate dehydrogenase (PDH) complex that catalyzes the conversion of pyruvate to acetyl-CoA (supplementary expanded pathway Figure 4-figure supplement 1). One possible mechanism for this variant is that it is increasing PDPR activity, leading to increased conversion of pyruvate to acetyl-CoA, resulting in decreased pyruvate levels and, by compensation, decreased lactate levels. In addition, to compensate for the decreased pyruvate levels, there could be an increased conversion of alanine to pyruvate and glutamate. This would cause a decrease in levels of alanine and an increase in levels of glutamate. In response to the increased acetyl-CoA, there could be decreased breakdown of metabolites that are normally broken down for its production, including isoleucine and leucine, resulting in an increase in their levels. With the increase in acetyl-CoA levels, less HMG-CoA is broken down to acetyl-CoA. The reaction of HMG-CoA to acetyl-CoA also produces acetoacetate, so this decrease results in a decrease in acetoacetate, as well as the other ketone bodies (acetone and -hydroxybutyrate), which are directly downstream of acetoacetate. Some of the increase in HMG-CoA (from its decreased breakdown) leads to an increase in cholesterol. Meanwhile, alanine to glutamate is an important regulator of BCAA levels since the first step in BCAA breakdown is a reversible conversion to glutamate. An increase in glutamate’s levels means again less BCAA will need to be broken down, which is another potential reason for increased levels of the BCAAs (isoleucine, leucine, and valine). This variant was also found to be significantly associated with an increase in isoleucine, leucine, and valine and a decrease in alanine in another recent metabolomics study (). In this dataset, after these four amino acids, the metabolite with the next most significant association with this variant lysine (Z = 3.8, p=1e-4) (). Lysine is another amino acid that can be catabolized to produce acetyl-CoA and thus like isoleucine, leucine, and valine, based on the hypothesized mechanism for this variant it makes sense lysine would have a positive association.
Paper: Integrative analysis of metabolite GWAS illuminates the molecular basis of pleiotropy and genetic correlation. Courtney J Smith, et al. eLife. 2022;11:e79348. PMC9536840, SF4_1
Pathway figure: Full pathway results for PDPR
